Ortholog: lysosomal alpha-mannosidase
KEGG ortholog K12311
Symbol: MAN2B1, LAMAN
EC: 3.2.1.24

Reactions catalysed
* G00309 + H2O <=> G00319 + D-Mannose (R08717)
* G00595 + H2O <=> G00971 + D-Mannose (R08718)

Pathways
* Other glycan degradation (map00511)
* Lysosome (map04142)

Diseases
* alpha-Mannosidosis (H00139)
* Glycoproteinoses (H00422)

Functional classification
* Enzymes > 3. Hydrolases > 3.2  Glycosylases > 3.2.1  Glycosidases, i.e. enzymes that hydrolyse O- and S-glycosyl compounds > 3.2.1.24  alpha-mannosidase

Genes in model organisms
* Homo sapiens (human): MAN2B1
* Mus musculus (house mouse): Man2b1
* Drosophila melanogaster (fruit fly): LManI, LManII, LManIII, 2L:complement(8769159..>8772344) LManIV, LManV, LManVI
* Caenorhabditis elegans (nematode): aman-1
* Rattus norvegicus (rat): Man2b1
* Danio rerio (zebrafish): man2b1

Cross-references
* GO: 0004559
* CAZy: GH38

References
* Venkatesan M et al. Human lysosomal alpha-mannosidases exhibit different inhibition and metal binding properties. Protein Sci 18:2242-51 (2009) doi:10.1002/pro.235
